Text mining of the figure suggests these Homo sapiens genes: TRIM25, MAVS, TRAF3, TANK, IRF3, IRF7, TBK1, IFNAR2, IFNAR1, JAK1, STAT1, STAT2, IRF9

Caption: NS1 and NS2 antagonize multiple targets in the IFNα/β signaling pathway. Simplified representation of the IFNα/β induction and response signaling pathway. Cytosolic pattern recognition receptors, including RIG-I and MDA5, detect viral pathogen associated molecular patterns and stimulate the induction of IFNα/β. IFNα/β stimulates other downstream signaling pathways to activate the transcription of IFN-stimulated genes (ISG). hRSV NS1 and NS2 inhibit the function of different molecules at points indicated on the pathway. 5’OH, 5’-hydroxyl; 5’ppp, 5’-triphosphate; 5’m7Gppp, 5’-7-methylguanosine cap; PP1α/γ, protein phosphatase 1α/γ; RIG-I, retinoic inducible gene-I; MDA5, melanoma differentiation-associated protein 5; TRIM25, tripartite motif-containing protein 25; PACT, protein activator of PKR; LGP2, laboratory of genetics and physiology 2; MAVS, mitochondrial antiviral-signaling protein; NF?B, nuclear factor kappa-light-chain-enhancer of activated B cells; TRAF3, TNF receptor associated factor 3; TANK, TRAF family member-associated NF?B activator; I?B, inhibitor of NF?B; IKK, I?B kinase; TBK-1, TANK-binding kinase 1; IRF, interferon regulatory factor; IFN, interferon; IFNAR1/2, IFN alpha and beta receptor subunit 1/2; JAK1, Janus kinase1; Tyk2, non-receptor tyrosine kinase 2; STAT, signal transducer and activator or transcription; ISRE, IFN stimulated response elements; Ub, ubiquitin; P, phosphorylated
Paper: Pathogenicity and virulence of human respiratory syncytial virus: Multifunctional nonstructural proteins NS1 and NS2. Trudy N. Merritt, et al. Virulence. 2025 Sep 16;15(1). PMC12506921, F3
Pathway figure: NS1 and NS2 antagonize multiple targets in the IFNA/B signaling pathway
